A KEGG ortholog group

Name of this ortholog: benzylmalonyl-CoA dehydrogenase
KEGG ortholog K25759
Symbol: iaaF
EC: 1.3.3.17
